Histamine
Rattus norvegicus, Comparative Toxicogenomics Database, MeSH D006632

Histamine results in increased expression of mRNA:
- Bax, Casp3, Il1b, Ptgs2, Tnf (PMID 36565801)
- Hrh1 (PMID 18360087)
- Mapk8 (PMID 39322001)
- Ntf3 (PMID 21276809)
- Rela (PMID 38348711)

Histamine results in increased expression of protein:
- Bax, Gfap, Ptgs2 (PMID 39322001)
- Casp3, Nos2, Tnf (PMID 36565801)
- Fgf1 (PMID 15264218)
- Ntf3 (PMID 21276809)
- Ppp3ca (PMID 30310171)

Histamine results in increased phosphorylation of protein:
- Mapk1, Mapk3 (PMID 30310171)

Histamine results in decreased expression of mRNA:
- Bcl2 (PMID 36565801)

Histamine results in decreased expression of protein:
- Bcl2 (PMID 39322001)

Histamine results in increased secretion of protein:
- Calca (PMID 14991081)

Histamine results in decreased activity of protein:
- Cat (PMID 36565801)

Histamine results in increased activity of protein:
- Hrh1 (PMID 16354729)

Interactions in context:
- ADCYAP1 protein results in increased secretion of Histamine (PMID 11164953)
- Dinoprostone inhibits the reaction [ADCYAP1 protein results in increased secretion of Histamine] (PMID 11164953)
- Galanin inhibits the reaction [ADCYAP1 protein results in increased secretion of Histamine] (PMID 11164953)
- IL1B protein inhibits the reaction [ADCYAP1 protein results in increased secretion of Histamine] (PMID 11164953)
- Misoprostol inhibits the reaction [ADCYAP1 protein results in increased secretion of Histamine] (PMID 11164953)
- SST protein inhibits the reaction [ADCYAP1 protein results in increased secretion of Histamine] (PMID 11164953)
- TNF protein inhibits the reaction [ADCYAP1 protein results in increased secretion of Histamine] (PMID 11164953)
- [Epinephrine results in increased activity of ADRB2 protein] which results in increased secretion of Histamine (PMID 11164953)
- [Isoproterenol results in increased activity of ADRB2 protein] which results in increased secretion of Histamine (PMID 11164953)
- [Terbutaline results in increased activity of ADRB2 protein] which results in increased secretion of Histamine (PMID 11164953)
- AMBP protein results in decreased secretion of Histamine (PMID 9579392)
- [Tea results in increased abundance of epigallocatechin gallate] inhibits the reaction [Histamine results in increased expression of BAX mRNA] (PMID 39322001)
- [Tea results in increased abundance of epigallocatechin gallate] inhibits the reaction [Histamine results in decreased expression of BCL2 mRNA] (PMID 39322001)
- Dinoprostone inhibits the reaction [Flurbiprofen inhibits the reaction [Histamine results in increased secretion of CALCA protein]] (PMID 14991081)
- Flurbiprofen inhibits the reaction [Histamine promotes the reaction [[KNG1 protein co-treated with Serotonin] results in increased secretion of CALCA protein]] (PMID 11166334)
- Flurbiprofen inhibits the reaction [Histamine results in increased secretion of CALCA protein] (PMID 14991081)
- Flurbiprofen inhibits the reaction [[KNG1 protein co-treated with Serotonin co-treated with Histamine] results in increased secretion of CALCA protein] (PMID 12791437)
- Histamine promotes the reaction [[KNG1 protein co-treated with Serotonin] results in increased secretion of CALCA protein] (PMID 11166334)
- [KNG1 protein co-treated with Serotonin co-treated with Histamine] results in increased secretion of CALCA protein (PMID 12791437)
- [Tea results in increased abundance of epigallocatechin gallate] inhibits the reaction [Histamine results in increased expression of CASP3 protein] (PMID 39322001)
- CSF2 results in increased secretion of Histamine (PMID 9685678)
- CXCL8 protein inhibits the reaction [GAST protein results in increased secretion of Histamine] (PMID 16378173)
- alpha-methylhistamine inhibits the reaction [GAST protein modified form results in increased secretion of Histamine] (PMID 2470453)
- Chloral Hydrate inhibits the reaction [GAST protein results in increased secretion of Histamine] (PMID 10864877)
- Dinoprostone inhibits the reaction [GAST protein results in increased secretion of Histamine] (PMID 11164953)
- [fluanisone co-treated with Fentanyl co-treated with Midazolam] inhibits the reaction [GAST protein results in increased secretion of Histamine] (PMID 10864877)
- Galanin inhibits the reaction [GAST protein results in increased secretion of Histamine] (PMID 11164953)
- GAST protein modified form results in increased secretion of Histamine (PMID 2470453)
- GAST protein results in increased secretion of Histamine (PMID 10864877, 11164953, 14642791)
- Impromidine inhibits the reaction [GAST protein modified form results in increased secretion of Histamine] (PMID 2470453)
- Misoprostol inhibits the reaction [GAST protein results in increased secretion of Histamine] (PMID 11164953)
- Pentobarbital inhibits the reaction [GAST protein results in increased secretion of Histamine] (PMID 10864877, 12190085)
- SST protein inhibits the reaction [GAST protein results in increased secretion of Histamine] (PMID 11164953)
- TNF protein inhibits the reaction [GAST protein results in increased secretion of Histamine] (PMID 11164953)
- Urethane inhibits the reaction [GAST protein results in increased secretion of Histamine] (PMID 10864877)
- [Tea results in increased abundance of epigallocatechin gallate] inhibits the reaction [Histamine results in increased expression of GFAP protein] (PMID 39322001)
- Histamine affects the reaction [GHRL protein results in increased secretion of Acids] (PMID 16838121)
- HDC protein results in increased chemical synthesis of Histamine (PMID 17075268)
- [epinastine binds to and results in decreased activity of HRH1 protein] which affects the susceptibility to Histamine (PMID 12832840)
- Histamine binds to and results in increased activity of HRH1 protein (PMID 15167971, 16143415, 19215234)
- [Histamine binds to and results in increased activity of HRH1 protein] which results in decreased susceptibility to Scopolamine (PMID 19215234)
- [Histamine binds to and results in increased activity of HRH1 protein] which results in increased expression of NGF protein (PMID 15167971)
- [Histamine results in increased activity of HRH1 protein] which affects the transport of Potassium (PMID 16354729)
- Pyrilamine inhibits the reaction [[Histamine binds to and results in increased activity of HRH1 protein] which results in decreased susceptibility to Scopolamine] (PMID 19215234)
- Pyrilamine inhibits the reaction [[Histamine binds to and results in increased activity of HRH1 protein] which results in increased expression of NGF protein] (PMID 15167971)
- Ro 31-8220 inhibits the reaction [Histamine results in increased expression of HRH1 mRNA] (PMID 18360087)
- [Tripelennamine binds to and results in decreased activity of HRH1 protein] which affects the susceptibility to Histamine (PMID 12832840)
- Triprolidine inhibits the reaction [[Histamine binds to and results in increased activity of HRH1 protein] which results in increased expression of NGF protein] (PMID 15167971)
- Cimetidine inhibits the reaction [[Histamine binds to and results in increased activity of HRH2 protein] which results in decreased susceptibility to Scopolamine] (PMID 19215234)
- [Famotidine binds to and results in decreased activity of HRH2 protein] which affects the susceptibility to Histamine (PMID 12832840)
- Histamine binds to and results in increased activity of HRH2 protein (PMID 16143415, 19215234)
- Histamine inhibits the reaction [tiotidine binds to HRH2 protein] (PMID 12010879)
- [roxatidine acetate binds to and results in decreased activity of HRH2 protein] which affects the susceptibility to Histamine (PMID 12832840)
- [thioperamide results in increased abundance of Histamine] which results in increased activity of HRH2 protein (PMID 11640976)
- [[thioperamide results in increased abundance of Histamine] which results in increased activity of HRH2 protein] which results in decreased susceptibility to Scopolamine (PMID 11640976)
- Histamine binds to and results in increased activity of HRH3 protein (PMID 12706455)
- ITGA2 protein results in increased susceptibility to [KNG1 protein modified form co-treated with TAC1 protein modified form co-treated with Serotonin co-treated with Dinoprostone co-treated with Histamine] (PMID 18234883)
- Dinoprostone promotes the reaction [Histamine promotes the reaction [Serotonin promotes the reaction [KNG1 protein results in increased secretion of TAC1 protein]]] (PMID 11166334)
- Flurbiprofen inhibits the reaction [[KNG1 protein co-treated with Serotonin co-treated with Histamine] results in increased abundance of Dinoprostone] (PMID 12791437)
- Flurbiprofen inhibits the reaction [[Serotonin co-treated with Histamine] promotes the reaction [KNG1 protein results in increased abundance of Dinoprostone]] (PMID 11166334)
- Histamine promotes the reaction [Serotonin promotes the reaction [KNG1 protein results in increased secretion of TAC1 protein]] (PMID 11166334)
- [KNG1 protein co-treated with Serotonin co-treated with Histamine] results in increased abundance of Dinoprostone (PMID 12791437)
- [Serotonin co-treated with Histamine] promotes the reaction [KNG1 protein results in increased abundance of Dinoprostone] (PMID 11166334)
- Histamine inhibits the reaction [decamethrin results in decreased nitrosation of MAPK8 protein] (PMID 25299849)
- [Tea results in increased abundance of epigallocatechin gallate] inhibits the reaction [Histamine results in increased expression of MAPK8 mRNA] (PMID 39322001)
- Histamine inhibits the reaction [decamethrin results in decreased expression of NOS3 protein] (PMID 25299849)
- 2-(2-amino-3-methoxyphenyl)-4H-1-benzopyran-4-one inhibits the reaction [Histamine results in increased expression of NTF3 protein] (PMID 21276809)
- Cimetidine inhibits the reaction [Histamine results in increased expression of NTF3 protein] (PMID 21276809)
- ciproxifan inhibits the reaction [Histamine results in increased expression of NTF3 protein] (PMID 21276809)
- Famotidine inhibits the reaction [Histamine results in increased expression of NTF3 protein] (PMID 21276809)
- KN 62 inhibits the reaction [Histamine results in increased expression of NTF3 protein] (PMID 21276809)
- N-(2-(4-bromocinnamylamino)ethyl)-5-isoquinolinesulfonamide inhibits the reaction [Histamine results in increased expression of NTF3 protein] (PMID 21276809)
- Pertussis Toxin inhibits the reaction [Histamine results in increased expression of NTF3 protein] (PMID 21276809)
- [Pyrilamine co-treated with Famotidine co-treated with ciproxifan] inhibits the reaction [Histamine results in increased expression of NTF3 protein] (PMID 21276809)
- [Pyrilamine co-treated with Famotidine] inhibits the reaction [Histamine results in increased expression of NTF3 protein] (PMID 21276809)
- Pyrilamine inhibits the reaction [Histamine results in increased expression of NTF3 protein] (PMID 21276809)
- Staurosporine inhibits the reaction [Histamine results in increased expression of NTF3 protein] (PMID 21276809)
- Tetradecanoylphorbol Acetate inhibits the reaction [Histamine results in increased expression of NTF3 protein] (PMID 21276809)
- thioperamide inhibits the reaction [Histamine results in increased expression of NTF3 protein] (PMID 21276809)
- Triprolidine inhibits the reaction [Histamine results in increased expression of NTF3 protein] (PMID 21276809)
- [SC 560 binds to and results in decreased activity of PTGS1 protein] promotes the reaction [Histamine results in increased secretion of Acids] (PMID 16299412)
- [Tea results in increased abundance of epigallocatechin gallate] inhibits the reaction [Histamine results in increased expression of PTGS2 protein] (PMID 39322001)
- Rabeprazole promotes the reaction [SLC18A2 protein results in increased secretion of Histamine] (PMID 14642791)
- SLC18A2 protein results in increased secretion of Histamine (PMID 14642791)
- Corticosterone inhibits the reaction [SLC22A3 protein results in increased transport of Histamine] (PMID 16928864)
- Estradiol inhibits the reaction [SLC22A3 protein results in increased transport of Histamine] (PMID 16928864)
- Histamine inhibits the reaction [SLC22A3 protein results in increased uptake of 1-Methyl-4-phenylpyridinium] (PMID 12411423)
- pseudoisocyanine inhibits the reaction [SLC22A3 protein results in increased transport of Histamine] (PMID 16928864)
- Serotonin inhibits the reaction [SLC22A3 protein results in increased transport of Histamine] (PMID 16928864)
- SLC22A3 protein results in increased transport of Histamine (PMID 16928864)
- VIP protein results in increased secretion of Histamine (PMID 11164953)

Effects on cell and tissue processes:
- Histamine results in increased activation of protein kinase B activity, in Myoblasts, Cardiac, Cell Line (PMID 30310171)
- 3-(2-carboxypiperazin-4-yl)propyl-1-phosphonic acid inhibits the reaction [[Histamine co-treated with Magnesium deficiency] results in increased cell death], in Hippocampus, Neurons, Cells, Cultured (PMID 11145977)
- Dizocilpine Maleate inhibits the reaction [[Histamine co-treated with Magnesium deficiency] results in increased cell death], in Hippocampus, Neurons, Cells, Cultured (PMID 11145977)
- [Histamine co-treated with Magnesium deficiency] results in increased cell death, in Hippocampus, Neurons, Cells, Cultured (PMID 11145977)
- Tetrodotoxin inhibits the reaction [[Histamine co-treated with Magnesium deficiency] results in increased cell death], in Hippocampus, Neurons, Cells, Cultured (PMID 11145977)
- Histamine results in decreased cell redox homeostasis, in Brain (PMID 39322001)
- [Tea results in increased abundance of epigallocatechin gallate] inhibits the reaction [Histamine results in decreased cell redox homeostasis], in Brain (PMID 39322001)
- Histamine results in increased detection of oxidative stress, in Brain (PMID 38348711)
- [Histamine results in increased detection of oxidative stress] which results in decreased abundance of Glutathione, in Brain (PMID 38348711)
- [Histamine results in increased detection of oxidative stress] which results in decreased activity of CAT protein, in Brain (PMID 38348711)
- [Histamine results in increased detection of oxidative stress] which results in increased abundance of Malondialdehyde, in Brain (PMID 38348711)
- [ammonium acetate affects histamine metabolic process] which results in increased abundance of Histamine, in Cerebellum (PMID 33404927)
- [ammonium acetate affects histamine metabolic process] which results in increased abundance of Histamine, in Cerebellum, Extracellular Space (PMID 33404927)
- [Indomethacin affects histamine metabolic process] which results in decreased abundance of Histamine, in Liver (PMID 36868495)
- Lactulose inhibits the reaction [[[Thioacetamide co-treated with Galactosamine co-treated with Lipopolysaccharides] affects histamine metabolic process] which results in increased abundance of Histamine], in Serum (PMID 36414212)
- qingdu inhibits the reaction [[[Thioacetamide co-treated with Galactosamine co-treated with Lipopolysaccharides] affects histamine metabolic process] which results in increased abundance of Histamine], in Serum (PMID 36414212)
- [[Thioacetamide co-treated with Galactosamine co-treated with Lipopolysaccharides] affects histamine metabolic process] which results in increased abundance of Histamine, in Serum (PMID 36414212)
- [Saccharin affects hormone metabolic process] which results in increased abundance of Histamine, in Plasma (PMID 35588986)
- Histamine results in increased leukocyte migration involved in inflammatory response, in Cerebrum (PMID 38348711)
- Histamine results in increased leukocyte tethering or rolling, in Venules, Leukocytes (PMID 8548905)
- Histamine affects locomotion involved in locomotory behavior (PMID 38348711)
- [[gold tetrachloride, acid results in increased abundance of Gold] which results in increased mast cell degranulation] which results in increased export of Histamine, in Basophils, Cell Line, Tumor (PMID 21376117)
- Histamine results in increased membrane lipid catabolic process, in Lung (PMID 36565801)
- Histamine results in increased membrane lipid catabolic process, in Heart (PMID 36565801)
- Histamine affects memory (PMID 38348711)
- Histamine results in decreased memory, in Brain (PMID 39322001)
- Histamine results in increased necrotic cell death, in Cerebrum, Neurons (PMID 38348711)
- Histamine results in increased necrotic cell death, in Cerebellum, Purkinje Cells (PMID 38348711)
- Histamine results in increased negative regulation of catalase activity, in Brain (PMID 39322001)
- [Tea results in increased abundance of epigallocatechin gallate] inhibits the reaction [Histamine results in increased negative regulation of catalase activity], in Brain (PMID 39322001)
- Histamine results in increased negative regulation of glutathione biosynthetic process, in Brain (PMID 39322001)
- [Tea results in increased abundance of epigallocatechin gallate] inhibits the reaction [Histamine results in increased negative regulation of glutathione biosynthetic process], in Brain (PMID 39322001)
- Histamine results in increased negative regulation of superoxide dismutase activity, in Brain (PMID 39322001)
- Histamine results in increased positive regulation of adenylate cyclase activity, in Myoblasts, Cardiac, Cell Line (PMID 30310171)
- Histamine inhibits the reaction [decamethrin results in increased positive regulation of apoptotic process], in Testis, Germ Cells (PMID 25299849)
- Histamine results in increased positive regulation of apoptotic process, in Brain (PMID 39322001)
- Histamine results in increased positive regulation of cell growth involved in cardiac muscle cell development, in Myoblasts, Cardiac, Cell Line (PMID 30310171)
- Histamine results in increased positive regulation of lipid catabolic process, in Brain (PMID 39322001)
- [Tea results in increased abundance of epigallocatechin gallate] inhibits the reaction [Histamine results in increased positive regulation of lipid catabolic process], in Brain (PMID 39322001)
- 3,5-bis(trifluoromethyl)benzyl N-acetyltryptophan inhibits the reaction [[TAC1 protein modified form results in increased positive regulation of mast cell activation] which results in increased secretion of Histamine], in Peritoneum, Mast Cells, Cells, Cultured (PMID 31993675)
- [3,5-bis(trifluoromethyl)benzyl N-acetyltryptophan results in increased positive regulation of mast cell activation] which results in increased secretion of Histamine, in Peritoneum, Mast Cells, Cells, Cultured (PMID 31993675)
- [Ciprofloxacin results in increased positive regulation of mast cell activation] which results in increased secretion of Histamine, in Peritoneum, Mast Cells, Cells, Cultured (PMID 31993675)
- CP 96345 inhibits the reaction [[TAC1 protein modified form results in increased positive regulation of mast cell activation] which results in increased secretion of Histamine], in Peritoneum, Mast Cells, Cells, Cultured (PMID 31993675)
- [CP 96345 results in increased positive regulation of mast cell activation] which results in increased secretion of Histamine, in Peritoneum, Mast Cells, Cells, Cultured (PMID 31993675)
- [dinitrophenyl-bovine serum albumin results in increased positive regulation of mast cell activation] which results in increased secretion of Histamine, in Basophils, Cell Line, Tumor (PMID 31993675)
- [dinitrophenyl-bovine serum albumin results in increased positive regulation of mast cell activation] which results in increased secretion of Histamine, in Peritoneum, Mast Cells, Cells, Cultured (PMID 31993675)
- [p-Methoxy-N-methylphenethylamine results in increased positive regulation of mast cell activation] which results in increased secretion of Histamine, in Basophils, Cell Line, Tumor (PMID 31993675)
- [p-Methoxy-N-methylphenethylamine results in increased positive regulation of mast cell activation] which results in increased secretion of Histamine, in Peritoneum, Mast Cells, Cells, Cultured (PMID 31993675)
- [POMC protein modified form results in increased positive regulation of mast cell activation] which results in increased secretion of Histamine, in Peritoneum, Mast Cells, Cells, Cultured (PMID 31993675)
- [TAC1 protein modified form results in increased positive regulation of mast cell activation] which results in increased secretion of Histamine, in Peritoneum, Mast Cells, Cells, Cultured (PMID 31993675)
- [Tubocurarine results in increased positive regulation of mast cell activation] which results in increased secretion of Histamine, in Peritoneum, Mast Cells, Cells, Cultured (PMID 31993675)
- Histamine results in increased positive regulation of phosphoprotein phosphatase activity, in Myoblasts, Cardiac, Cell Line (PMID 30310171)
- [Histamine binds to and results in increased activity of HRH3 protein] which affects regulation of blood pressure, in Blood Vessels (PMID 9050021)
- Histamine results in decreased regulation of blood pressure, in Arteries (PMID 7252851)
- Histamine inhibits the reaction [decamethrin results in decreased spermatogenesis], in Testis (PMID 25299849)
- [Histamine binds to and results in decreased activity of HRH1 protein] which results in increased vasoconstriction, in Mesenteric Arteries (PMID 16337938)
- [Olopatadine Hydrochloride binds to and results in decreased activity of HRH1 protein] inhibits the reaction [Histamine results in increased vasoconstriction], in Mesenteric Arteries (PMID 16337938)
- [Histamine binds to and results in decreased activity of HRH1 protein] which results in increased vasodilation, in Mesenteric Arteries (PMID 16337938)
- [Histamine binds to and results in decreased activity of HRH2 protein] which results in increased vasodilation, in Mesenteric Arteries (PMID 16337938)
- Histamine results in increased vasodilation, in Leg, Blood Vessels (PMID 94629)
- Histamine results in increased vasodilation (PMID 21381763)
- [lafutidine binds to and results in decreased activity of HRH2 protein] inhibits the reaction [Histamine results in increased vasodilation], in Mesenteric Arteries (PMID 16337938)
- [Olopatadine Hydrochloride binds to and results in decreased activity of HRH1 protein] inhibits the reaction [Histamine results in increased vasodilation], in Mesenteric Arteries (PMID 16337938)
- Histamine affects visual learning (PMID 38348711)
